A drug

## Properties
- Formula: C287H440N80O111S6
- Exact mass: 6974.9569
- Mol weight: 6979.44
- Type: Peptide
- Sequence: Leu Thr Tyr Thr Asp Cys Thr Glu Ser Gly Gln Asn Leu Cys Leu Cys Glu Gly Ser Asn Val Cys Gly Gln Gly Asn Lys Cys Ile Leu Gly Ser Asp Gly Glu Lys Asn Gln Cys Val Thr Gly Glu Gly Thr Pro Lys Pro Gln Ser His Asn Asp Gly Asp Phe Glu Glu Ile Pro Glu Glu Tyr Leu Gln (Disulfide bridge: 6-14, 16-28, 22-39)

## Efficacy
- Anticoagulant, Thrombin inhibitor

## Targets
- F2a

## Pathways of the targets
- Complement and coagulation cascades (hsa04610)
- Platelet activation (hsa04611)

## Interactions
- DDI search

## Class
- Blood modifier agent
- DG01950  Antithrombotic agent
- DG01511  Thrombin inhibitor

This drug is Lepirudin (INN).
KEGG drug D06880
Also called: Refludan (TN)

## Classification
- Anatomical Therapeutic Chemical (ATC) classification > B BLOOD AND BLOOD FORMING ORGANS > B01 ANTITHROMBOTIC AGENTS > B01A ANTITHROMBOTIC AGENTS > B01AE Direct thrombin inhibitors > B01AE02 Lepirudin
- Drug groups > Blood modifier agent > DG01950  Antithrombotic agent > DG01511  Thrombin inhibitor
- Target-based classification of drugs > Peptidases and inhibitors > Serine peptidases > Chymotrypsin family > F2a

## Comment
- Peptide
- Hirudin derivative
- ATC code: B01AE02

## Cross-references
- CAS: 138068-37-8
- PubChem: 49661780
- ChEBI: 142437
